Reactions and enzymes of one metabolic pathway
- oleoyl-[acyl-carrier-protein] hydrolase (EC 3.1.2.14) [Homo sapiens FASN, OLAH; Mus musculus Fasn, Olah; Saccharomyces cerevisiae S288C FAS1; Escherichia coli K-12 tesA; Arabidopsis thaliana FATA, FATA2]; palmitoyl-CoA hydrolase (EC 3.1.2.2) [Homo sapiens ACOT11, ACOT13, ACOT1, ACOT2, ACOT4, ACOT8, ACOT9, BAAT, ACOT7, MBLAC2, PLA2G6, PPT1; Mus musculus Acot11, Acot13, Acot1, Acot2, Acot3, Acot5, Acot8, Acot9, Baat, Acot7, Mblac2, Pla2g6; Saccharomyces cerevisiae S288C TES1; Escherichia coli K-12 tesA; Arabidopsis thaliana ACH2]; acyl-CoA hydrolase (EC 3.1.2.20) [Saccharomyces cerevisiae S288C ATF1; Escherichia coli K-12 tesB, yigI; Arabidopsis thaliana CNTE1, ACH2]; dodecanoyl-[acyl-carrier-protein] hydrolase (EC 3.1.2.21): an oleoyl-[acyl-carrier protein] + H2O = an [acyl-carrier protein] + oleate
   note: natural substrates, generic, protein
   ids: KEGG R02814; MetaCyc 3.1.2.14-RXN; BRENDA BR10674
- very-long-chain (3R)-3-hydroxyacyl-CoA dehydratase (EC 4.2.1.134) [Homo sapiens HACD1, HACD2, HACD3, HACD4; Mus musculus Hacd1, Hacd2, Hacd3, Hacd4; Saccharomyces cerevisiae S288C PHS1; Arabidopsis thaliana PAS2]: Very-long-chain (3R)-3-hydroxyacyl-CoA <=> Very-long-chain trans-2,3-dehydroacyl-CoA + H2O
   note: natural substrates, generic
   ids: MetaCyc RXN-11750; BRENDA BR50205
- sn-1 oleoyl-lipid 12-desaturase (EC 1.14.19.45); acyl-CoA (9+3)-desaturase (EC 1.14.19.6) [Arabidopsis thaliana FAD2]: a 1-oleoyl-2-acyl-[glycerolipid] + 2 reduced ferredoxin [iron-sulfur] cluster + O2 + 2 H+ = a 1-linoleoyl-2-acyl-[glycerolipid] + 2 oxidized ferredoxin [iron-sulfur] cluster + 2 H2O
   note: natural substrates, generic, protein
   ids: MetaCyc RXN-16386; BRENDA BR51510
- sn-1 linoleoyl-lipid 6-desaturase (EC 1.14.19.46): a 1-linoleoyl-2-acyl-[glycerolipid] + 2 reduced ferredoxin [iron-sulfur] cluster + O2 + 2 H+ = a 1-gamma-linolenoyl-2-acyl-[glycerolipid] + 2 oxidized ferredoxin [iron-sulfur] cluster + 2 H2O
   note: natural substrates, generic, protein
   ids: MetaCyc RXN-16385; BRENDA BR51511,BS432563
- acyl-lipid (8-3)-desaturase (EC 1.14.19.30); acyl-CoA (8-3)-desaturase (EC 1.14.19.44) [Homo sapiens FADS1; Mus musculus Fads1]: dihomo-gamma-linolenic acid + ferrocytochrome b5 + O2 + H+ = arachidonic acid + ferricytochrome b5 + H2O
   note: For modeling sake, this reaction is shown with free fatty acids, even though in the cell the true substrates are the CoA-derivatives of these acids.; natural substrates, protein
   ids: MetaCyc RXN-23441; BRENDA BS432765
- long-chain acyl-CoA omega-monooxygenase (EC 1.14.14.129): oleoyl-CoA + [reduced NADPH-hemoprotein reductase] + O2 = 18-hydroxyoleoyl-CoA + [oxidized NADPH-hemoprotein reductase] + H2O
   note: natural substrates, generic, protein
   ids: BRENDA BR51355
- 4-coumarate-CoA ligase (EC 6.2.1.12) [Arabidopsis thaliana 4CL1, 4CL2, 4CL3, 4CL4, 4CLL1, 4CLL2, 4CLL3, 4CLL6, 4CLL8]; long-chain-fatty-acid-CoA ligase (EC 6.2.1.3) [Homo sapiens ACSBG1, ACSBG2, ACSL1, ACSL3, ACSL4, ACSL5, ACSL6, SLC27A1, SLC27A2, SLC27A3, SLC27A4, SLC27A5; Mus musculus Acsbg1, Acsbg2, Acsl1, Acsl3, Acsl4, Acsl5, Acsl6, Slc27a1, Slc27a2, Slc27a3, Slc27a4, Slc27a5; Saccharomyces cerevisiae S288C FAA1, FAA2, FAA3, FAA4; Escherichia coli K-12 fadD; Arabidopsis thaliana LACS1, LACS2, LACS3, LACS4, LACS5, LACS6, LACS7, LACS8, LACS9; Bacillus subtilis subsp. subtilis str. 168 lcfA, lcfB]; OPC-8:CoA ligase (EC 6.2.1.B3); firefly luciferase (EC 1.13.12.7): ATP + oleate + CoA = AMP + diphosphate + oleoyl-CoA
   note: natural substrates
   ids: MetaCyc RXN-9644,RXN0-7239; SABIO-RK 10317; BRENDA BS279
Gene names in square brackets are Swiss-Prot proteins with that EC number.

Pathway: arachidonate biosynthesis (BRENDA pathway; reactions matched in BKMS-react)